Drug: Navacaprant hydrochloride (USAN)
KEGG drug D12870

Properties:
Formula: C25H32FN5O2. HCl
Exact mass: 489.2307
Mol weight: 490.0132

Efficacy:
Antidepressant, Opioid receptor antagonist

Targets:
OPRK1

Pathways of the targets:
Neuroactive ligand-receptor interaction (hsa04080)

Class:
Analgesic
DG01586  Opioid receptor antagonist

Classification:
Drug groups > Analgesic > DG01586  Opioid receptor antagonist > DG03305  Navacaprant
Target-based classification of drugs > G Protein-coupled receptors > Rhodopsin family > Opioid > OPRK1

Comment:
Treatment of major depressive disorder
Chemical structure group: DG03305

Cross-references:
CAS: 2941384-51-4
